ModelSEED biochemistry: EC 1.1.1 (part 20 of 21)

2397 reactions.

rxn04935 | (R)-2-hydroxyacid:NADP+ oxidoreductase | NADP + (2R)-3-Sulfolactate <=> NADPH + H+ + 3-Sulfopyruvate | EC 1.1.1.272, 1.1.1.338; dG'0 6.4 +/- 0.3 kcal/mol (eQuilibrator); KEGG R07137; MetaCyc 1.1.1.272-RXN, RXN-11690; BiGG SLDy; Rhea 15537, 15538, 15539, 15540; also called (2R)-3-sulfolactate:NADP+ oxidoreductase; (R)-sulfolactate dehydrogenase; (R)-sulfolactate dehydrogenase (NADP+); L-sulfolactate dehydrogenase (NADP+)
rxn14302 | 3-sulfolactate:NAD+ oxidoreductase | NADH + H+ + 3-Sulfopyruvate <=> NAD + 3-Sulfolactate | EC 1.1.1.272; dG'0 -6.4 +/- 0.3 kcal/mol (eQuilibrator); KEGG R08590
rxn16881 | (R)-2-hydroxyacid dehydrogenase | (2R)-3-Sulfolactate + NAD-P-OR-NOP <=> H+ + 3-Sulfopyruvate + NADH-P-OR-NOP | EC 1.1.1.272; MetaCyc 1.1.1.272-RXN, RXN-15670; also called (R)-2-hydroxyacid:NAD(P)+ oxidoreductase; (R)-sulfolactate dehydrogenase; (R)-sulfolactate:NAD(P)+ oxidoreductase; ComC
rxn47150 | unnamed reaction | NADP + (R)-2-Hydroxyacid <=> NADPH + 2 H+ + 2-Oxo-carboxylates | EC 1.1.1.272; MetaCyc 1.1.1.272-RXN
rxn04060 | 10-deoxysarpagine:NADP+ oxidoreductase | NADP + Sarpagan-17-ol <=> NADPH + H+ + Vellosimine | EC 1.1.1.273; KEGG R05827; MetaCyc 1.1.1.273-RXN; also called vellosimine dehydrogenase
rxn04056 | 2-dehydro-D-gluconate:NADP+ 2-oxidoreductase | NADP + 2-Dehydro-D-gluconate <=> NADPH + H+ + 2,5-diketo-D-gluconate | EC 1.1.1.274; dG'0 3.9 +/- 0.4 kcal/mol (openTECR); KEGG R05823; MetaCyc 1.1.1.274-RXN; Rhea 23828, 23829, 23830, 23831; also called 2,5-didehydrogluconate reductase; 2,5-diketo-D-gluconate reductase; YqhE reductase
rxn15833 | 2-dehydro-L-idonate:NADP+ 5-oxidoreductase | NADP + 2-Dehydro-D-galactonate <=> NADPH + H+ + 2,5-diketo-D-gluconate | EC 1.1.1.274; dG'0 3.9 +/- 0.4 kcal/mol (openTECR); KEGG R08878
rxn25994 | RXN0-1941.c | NADPH + H+ + ethyl-2-methylacetoacetate <=> NADP + ethyl-(2R)-methyl-(3S)-hydroxybutanoate | EC 1.1.1.274; dG'0 -6.4 +/- 0.3 kcal/mol (eQuilibrator); MetaCyc RXN0-1941
rxn04134 | (+)-trans-carveol: NAD+ oxidoreductase | NAD + (+)-trans-Carveol <=> NADH + H+ + Carvol | EC 1.1.1.275; dG'0 2.2 +/- 0.4 kcal/mol (eQuilibrator); KEGG R06117; MetaCyc RXN-9397; also called (+)-trans-carveol dehydrogenase; (+)-trans-carveol:NAD+ oxidoreductase; carveol dehydrogenase
rxn39608 | (+)-trans-carveol: NAD+ oxidoreductase | NAD + (+)-trans-Carveol <=> NADH + H+ + (+)-(S)-Carvone | EC 1.1.1.275; dG'0 2.2 +/- 0.4 kcal/mol (eQuilibrator); KEGG R06117; MetaCyc RXN-9397; Rhea 14825, 14826, 14827, 14828
rxn04137 | L-serine:NADP+ 3-oxidoreductase | NADP + L-Serine <=> NADPH + H+ + 2-Aminomalonate semialdehyde | EC 1.1.1.276; dG'0 6.0 +/- 0.5 kcal/mol (eQuilibrator); KEGG R06126; MetaCyc RXN0-2201; BiGG LSERDHr; Rhea 21596, 21597, 21598, 21599; also called L-serine dehydrogenase; serine 3-dehydrogenase
rxn47208 | unnamed reaction | NADP + L-Serine <=> NADPH + CO2 + Aminoacetaldehyde | EC 1.1.1.276; MetaCyc RXN-16003; Rhea 43620, 43621, 43622, 43623
rxn04141 | 3beta-hydroxy-5beta-steroid:NADP+ 3-oxidoreductase | NADP + 3beta-Hydroxy-5beta-pregnane-20-one <=> NADPH + H+ + 5beta-Pregnane-3,20-dione | EC 1.1.1.277; dG'0 2.2 +/- 0.4 kcal/mol (eQuilibrator); KEGG R06166; MetaCyc 1.1.1.277-RXN; Rhea 22944, 22945, 22946, 22947; also called 3beta-hydroxy-5beta-steroid dehydrogenase; 3beta-hydroxysteroid 5beta-oxidoreductase; 3beta-hydroxysteroid 5beta-progesterone oxidoreductase
rxn04936 | 3beta-hydroxy-5alpha-steroid:NADP+ 3-oxidoreductase | NADP + 3beta-Hydroxy-5alpha-pregnane-20-one <=> NADPH + H+ + 5alpha-Pregnane-3,20-dione | EC 1.1.1.278; dG'0 2.2 +/- 0.4 kcal/mol (eQuilibrator); KEGG R07138; MetaCyc 1.1.1.278-RXN; Rhea 18137, 18138, 18139, 18140; also called 3beta-hydroxy-5alpha-steroid dehydrogenase
rxn02872 | ethyl-(R)-3-hydroxyhexanoate:NADP+ 3-oxidoreductase | NADP + Ethyl (R)-3-hydroxyhexanoate <=> NADPH + H+ + Ethyl butyrylacetate | EC 1.1.1.279; dG'0 6.4 +/- 0.3 kcal/mol (eQuilibrator); KEGG R04105; MetaCyc 1.2.1.55-RXN; Rhea 24352, 24353, 24354, 24355; also called (R)-3-hydroxyacid-ester dehydrogenase; 3-oxo ester (R)-reductase
rxn02873 | ethyl-(S)-3-hydroxyhexanoate:NADP+ 3-oxidoreductase | NADP + Ethyl (S)-3-hydroxyhexanoate <=> NADPH + H+ + Ethyl butyrylacetate | EC 1.1.1.280; dG'0 6.4 +/- 0.3 kcal/mol (eQuilibrator); KEGG R04106; MetaCyc 1.2.1.56-RXN; Rhea 18269, 18270, 18271, 18272; also called (S)-3-hydroxyacid-ester dehydrogenase; 3-oxo ester (S)-reductase
rxn04661 | L-quinate:NADP+ 3-oxidoreductase | NADP + Quinate <=> NADPH + H+ + 5-Dehydroquinate | EC 1.1.1.282; dG'0 3.2 +/- 2.1 kcal/mol (dGPredictor); KEGG R06846; MetaCyc RXN-7967; Rhea 18425, 18426, 18427, 18428; also called L-quinate:NAD(P)+ 3-oxidoreductase; YdiB; quinate/shikimate dehydrogenase
rxn24537 | YdiB | Quinate + NAD-P-OR-NOP <=> H+ + 5-Dehydroquinate + NADH-P-OR-NOP | EC 1.1.1.282; MetaCyc RXN-7967; also called L-quinate:NAD(P)+ 3-oxidoreductase; quinate/shikimate dehydrogenase
rxn24538 | YdiB | Shikimate + NAD-P-OR-NOP <=> H+ + 3-Dehydroshikimate + NADH-P-OR-NOP | EC 1.1.1.282; MetaCyc RXN-7968; also called L-quinate:NAD(P)+ 3-oxidoreductase; quinate/shikimate dehydrogenase
rxn44286 | unnamed reaction | Shikimate + NAD-P-OR-NOP <=> H+ + NADH-P-OR-NOP | EC 1.1.1.282; MetaCyc RXN-11174, RXN-7968; not balanced as written (MI:C:-7/H:-7/O:-5|CI:1)
rxn01618 | (S)-Lactaldehyde:NADP+ oxidoreductase | NADP + L-Lactaldehyde <=> NADPH + H+ + 2-Oxopropanal | EC 1.1.1.283, 1.2.1.49; dG'0 4.6 +/- 0.6 kcal/mol (eQuilibrator); KEGG R02260; MetaCyc 1.1.1.283-RXN, RXN-8636; BiGG LALDO3; Rhea 21748, 21749, 21750, 21751; also called L-Lactaldehyde:NADP+ 1-oxidoreductase; Methylglyoxal reductase (NADPH-dependent)
rxn04937 | lactaldehyde:NADP+ oxidoreductase | NADP + Lactaldehyde <=> NADPH + H+ + 2-Oxopropanal | EC 1.1.1.283; dG'0 6.5 +/- 0.5 kcal/mol (eQuilibrator); KEGG R07139
rxn15660 | lactaldehyde:NADP+ oxidoreductase | NADP + D-Lactaldehyde <=> NADPH + H+ + 2-Oxopropanal | EC 1.1.1.283; dG'0 6.0 +/- 0.5 kcal/mol (eQuilibrator); KEGG R07139
rxn16883 | Gre2 | NADP + Lactaldehydes <=> NADPH + H+ + 2-Oxopropanal | EC 1.1.1.283; dG'0 6.5 +/- 0.5 kcal/mol (eQuilibrator); MetaCyc 1.1.1.283-RXN; also called lactaldehyde dehydrogenase (NADP+); lactaldehyde:NADP+ oxidoreductase; methylglyoxal reductase (NADPH-dependent)
rxn04938 | S-(hydroxymethyl)glutathione:NADP+ oxidoreductase | NADP + S-(Hydroxymethyl)glutathione <=> NADPH + H+ + S-Formylglutathione | EC 1.1.1.284; dG'0 2.8 +/- 0.7 kcal/mol (eQuilibrator); KEGG R07140; MetaCyc RXN-2962; Rhea 19981, 19982, 19983, 19984; also called ADH3; FDH (incorrect); GD-FALDH; GS-FDH (incorrect)
rxn23825 | S-(hydroxymethyl)glutathione:NAD+ oxidoreductase | S-(Hydroxymethyl)glutathione + NAD-P-OR-NOP <=> H+ + S-Formylglutathione + NADH-P-OR-NOP | EC 1.1.1.284; MetaCyc RXN-2962; also called ADH3; FDH (incorrect); GD-FALDH; GS-FDH (incorrect)
rxn28269 | RXN-2962.m | S-(Hydroxymethyl)glutathione + NAD-P-OR-NOP <=> H+ + S-Formylglutathione + NADH-P-OR-NOP | EC 1.1.1.284; MetaCyc RXN-2962; also called ADH3; FDH (incorrect); GD-FALDH; GS-FDH (incorrect); obsolete duplicate of rxn23825
rxn31723 | S-(hydroxymethyl)glutathione:NADP+ oxidoreductase | NADP + S-(Hydroxymethyl)glutathione => NADPH + ADP + S-Formylglutathione | EC 1.1.1.284; not balanced as written (MI:C:10/H:11/N:5/O:10/P:2|CI:-4)
rxn32312 | S-(hydroxymethyl)glutathione:NADP+ oxidoreductase | NADP + S-(Hydroxymethyl)glutathione <=> NADPH + H+ + S-Formylglutathione | EC 1.1.1.284; dG'0 2.8 +/- 0.7 kcal/mol (eQuilibrator); KEGG R07140; MetaCyc RXN-2962; Rhea 19981, 19982, 19983, 19984; also called ADH3; FDH (incorrect); GD-FALDH; GS-FDH (incorrect); obsolete duplicate of rxn04938, rxn38969
rxn38969 | RXN-2962.m.chlamyexp.NADP_NADPH | NADP + S-(Hydroxymethyl)glutathione <=> NADPH + H+ + S-Formylglutathione | EC 1.1.1.284; dG'0 2.8 +/- 0.7 kcal/mol (eQuilibrator); KEGG R07140; MetaCyc RXN-2962; Rhea 19981, 19982, 19983, 19984; also called ADH3; FDH (incorrect); GD-FALDH; GS-FDH (incorrect); obsolete duplicate of rxn04938, rxn32312
rxn04939 | 2'-deoxymugineic acid:NAD+ 3''-oxidoreductase | NADH + H+ + 3''-Deamino-3''-oxonicotianamine => NAD + 2'-Deoxymugineic acid | EC 1.1.1.285; dG'0 -6.4 +/- 0.3 kcal/mol (eQuilibrator); KEGG R07141; MetaCyc 1.1.1.285-RXN; Rhea 16141, 16142, 16143, 16144; also called 2'-deoxymugineic acid:NAD(P)+ 3''-oxidoreductase; 3''-deamino-3''-oxonicotianamine reductase
rxn04940 | 2'-deoxymugineic acid:NADP+ 3''-oxidoreductase | NADPH + H+ + 3''-Deamino-3''-oxonicotianamine => NADP + 2'-Deoxymugineic acid | EC 1.1.1.285; dG'0 -6.4 +/- 0.3 kcal/mol (eQuilibrator); KEGG R07142; MetaCyc 1.1.1.285-RXN; Rhea 16137, 16138, 16139, 16140; also called 2'-deoxymugineic acid:NAD(P)+ 3''-oxidoreductase; 3''-deamino-3''-oxonicotianamine reductase
rxn16884 | 2'-deoxymugineic acid:NAD(P)+ 3''-oxidoreductase | 2'-Deoxymugineic acid + NAD-P-OR-NOP <=> H+ + 3''-Deamino-3''-oxonicotianamine + NADH-P-OR-NOP | EC 1.1.1.285; MetaCyc 1.1.1.285-RXN; also called 3''-deamino-3''-oxonicotianamine reductase
rxn38998 | 3''-deamino-3''-oxonicotianamine reductase | NADP + 3 H+ + 3''-Deamino-3''-oxonicotianamine <=> NADPH + 2'-Deoxymugineic acid | EC 1.1.1.285; dG'0 20.6 +/- 0.7 kcal/mol (eQuilibrator); not balanced as written (CI:-4)
rxn38999 | 3''-deamino-3''-oxonicotianamine reductase | NAD + 3 H+ + 3''-Deamino-3''-oxonicotianamine <=> NADH + 2'-Deoxymugineic acid | EC 1.1.1.285; dG'0 20.6 +/- 0.7 kcal/mol (eQuilibrator); not balanced as written (CI:-4)
rxn00505 | Isocitrate:NAD+ oxidoreductase (decarboxylating) | NAD + Isocitrate <=> NADH + CO2 + 2-Oxoglutarate | EC 1.1.1.286, 1.1.1.41; KEGG R00709; BiGG ICDHxi, ICDHxm, IDH1; also called Isocitrate dehydrogenase (NAD+); Isocitrate dehydrogenase [NAD] subunit 1; isocitrate dehydrogenase (NAD)
rxn01419 | (1R,2S)-1-hydroxybutane-1,2,4-tricarboxylate:NAD+ oxidoreductase (decarboxylating) | NAD + Homoisocitrate <=> NADH + CO2 + 2-Oxoadipate | EC 1.1.1.286, 1.1.1.87; KEGG R01934; MetaCyc 1.1.1.87-RXN, RXN-7970; BiGG LYS12; Rhea 11900, 11901, 11902, 11903; also called (-)-1-hydroxy-1,2,4-butanetricarboxylate:NAD+ oxidoreductase (decarboxylating); (1R,2S)-1-hydroxybutane-1,2,4-tricarboxylate:NAD+ oxidoreductase; 2-hydroxy-3-carboxyadipate dehydrogenase; 3-carboxy-2-hydroxyadipate dehydrogenase
rxn15056 | Isocitrate:NAD+ oxidoreductase (decarboxylating) | NAD + D-threo-Isocitric acid <=> NADH + CO2 + 2-Oxoglutarate | EC 1.1.1.286, 1.1.1.41; KEGG R00709; MetaCyc ISOCITRATE-DEHYDROGENASE-NAD+-RXN, RXN-7969; Rhea 23632, 23633, 23634, 23635; also called Beta-ketoglutaric-isocitric carboxylase; IDH (ambiguous); Isocitric dehydrogenase; NAD dependent isocitrate dehydrogenase
rxn15057 | Isocitrate:NAD+ oxidoreductase (decarboxylating) | NAD + D-erythro-Isocitric acid <=> NADH + CO2 + 2-Oxoglutarate | EC 1.1.1.286; KEGG R00709
rxn27955 | isocitrate dehydrogenase (NAD+) | NAD + D-threo-Isocitric acid <=> NADH + CO2 + 2-Oxoglutarate | EC 1.1.1.286, 1.1.1.41; KEGG R00709; MetaCyc ISOCITRATE-DEHYDROGENASE-NAD+-RXN, RXN-7969; Rhea 23632, 23633, 23634, 23635; also called Beta-ketoglutaric-isocitric carboxylase; IDH (ambiguous); Isocitrate:NAD+ oxidoreductase (decarboxylating); Isocitric dehydrogenase; obsolete duplicate of rxn15056
rxn30141 | Isocitrate dehydrogenase [NAD] subunit 1, mitochondrial | NAD + Isocitrate <=> NADH + CO2 + 2-Oxoglutarate | EC 1.1.1.286, 1.1.1.41; KEGG R00709; BiGG ICDHxi, ICDHxm, IDH1; also called Isocitrate dehydrogenase (NAD+); Isocitrate dehydrogenase [NAD] subunit 1; Isocitrate:NAD+ oxidoreductase (decarboxylating); isocitrate dehydrogenase (NAD); obsolete duplicate of rxn00505
rxn30153 | Homoisocitrate dehydrogenase, mitochondrial | NAD + Homoisocitrate <=> NADH + CO2 + 2-Oxoadipate | EC 1.1.1.286, 1.1.1.87; KEGG R01934; MetaCyc 1.1.1.87-RXN, RXN-7970; BiGG LYS12; Rhea 11900, 11901, 11902, 11903; also called (-)-1-hydroxy-1,2,4-butanetricarboxylate:NAD+ oxidoreductase (decarboxylating); (1R,2S)-1-hydroxybutane-1,2,4-tricarboxylate:NAD+ oxidoreductase; (1R,2S)-1-hydroxybutane-1,2,4-tricarboxylate:NAD+ oxidoreductase (decarboxylating); 2-hydroxy-3-carboxyadipate dehydrogenase; obsolete duplicate of rxn01419
rxn04941 | D-arabinitol:NADP+ oxidoreductase | NADP + D-Lyxitol <=> NADPH + H+ + D-Lyxulose | EC 1.1.1.287; dG'0 3.4 +/- 0.8 kcal/mol (openTECR); KEGG R07143; MetaCyc RXN-7971; Rhea 21276, 21277, 21278, 21279; also called ARD1p; D-arabinitol dehydrogenase (NADP+); D-arabitol dehydrogenase 1; NADP+-dependent D-arabitol dehydrogenase
rxn04942 | D-arabinitol:NADP+ oxidoreductase | NADP + D-Lyxitol <=> NADPH + H+ + D-Ribulose | EC 1.1.1.287; dG'0 3.4 +/- 0.8 kcal/mol (openTECR); KEGG R07144; MetaCyc RXN-7972; Rhea 11868, 11869, 11870, 11871; also called ARD1p; D-arabinitol dehydrogenase (NADP+); D-arabitol dehydrogenase 1; NADP+-dependent D-arabitol dehydrogenase
rxn15661 | D-arabinitol:NADP+ oxidoreductase | NADP + D-Lyxitol <=> NADPH + H+ + alpha-D-Ribulose | EC 1.1.1.287; dG'0 3.4 +/- 0.8 kcal/mol (openTECR); KEGG R07144
rxn04763 | xanthoxin:NAD+ oxidoreductase | NAD + Xanthoxin <=> NADH + H+ + Abscisic aldehyde | EC 1.1.1.288; KEGG R06954; MetaCyc 1.1.1.288-RXN; Rhea 12548, 12549, 12550, 12551; also called ABA2; xanthoxin dehydrogenase; xanthoxin oxidase
rxn05085 | D-glucitol:NADP+ oxidoreductase | NADP + Sorbitol <=> NADPH + H+ + L-Sorbose | EC 1.1.1.289; dG'0 1.8 +/- 1.7 kcal/mol (dGPredictor); KEGG R07346; MetaCyc 1.1.1.289-RXN; also called Sou1p; sorbose reductase
rxn42022 | unnamed reaction | NADP + Sorbitol <=> NADPH + H+ + keto-L-sorbose | EC 1.1.1.289; MetaCyc 1.1.1.289-RXN; Rhea 14609, 14610, 14611, 14612
rxn02939 | 4-phospho-D-erythronate:NAD+ 2-oxidoreductase | NAD + 4-Phosphoerythronate <=> NADH + H+ + 2-Oxo-3-hydroxy-4-phosphobutanoate | EC 1.1.1.290; dG'0 6.4 +/- 0.3 kcal/mol (eQuilibrator); KEGG R04210; MetaCyc ERYTHRON4PDEHYDROG-RXN; BiGG PERD; Rhea 18829, 18830, 18831, 18832; also called 4-O-phosphoerythronate dehydrogenase; 4-phosphoerythronate dehydrogenase; Erythronate 4-phosphate (4per) dehydrogenase; PdxB
rxn07775 | (S)-2-hydroxymethylglutarate:NAD+ oxidoreductase | NADH + H+ + 2-Formylglutarate <=> NAD + (S)-2-(Hydroxymethyl)glutarate | EC 1.1.1.291; dG'0 -6.9 +/- 0.3 kcal/mol (eQuilibrator); KEGG R07985; MetaCyc 1.1.1.291-RXN; Rhea 15505, 15506, 15507, 15508; also called 2-hydroxymethylglutarate dehydrogenase; HgD
rxn11728 | 1,5-anhydro-D-mannitol:NADP+ oxidoreductase | NADP + 1,5-Anhydro-D-mannitol <=> NADPH + H+ + 1,5-Anhydro-D-fructose | EC 1.1.1.292; dG'0 2.2 +/- 0.4 kcal/mol (eQuilibrator); KEGG R08194; MetaCyc 1.1.1.292-RXN; Rhea 24208, 24209, 24210, 24211; also called 1,5-anhydro-D-fructose reductase (1,5-anhydro-D-mannitol-forming); 1,5-anhydro-D-fructose reductase (ambiguous); AFR
rxn16885 | 1,5-anhydro-D-mannitol:NADP+ oxidoreductase | 1,5-Anhydro-D-mannitol + NAD-P-OR-NOP <=> H+ + 1,5-Anhydro-D-fructose + NADH-P-OR-NOP | EC 1.1.1.292; MetaCyc 1.1.1.292-RXN; also called 1,5-anhydro-D-fructose reductase (1,5-anhydro-D-mannitol-forming); 1,5-anhydro-D-fructose reductase (ambiguous); AFR
rxn35591 | 1,5-anhydro-D-mannitol:NADP+ oxidoreductase | NAD + 1,5-Anhydro-D-mannitol <=> NADH + H+ + 1,5-Anhydro-D-fructose | EC 1.1.1.292; dG'0 2.2 +/- 0.4 kcal/mol (eQuilibrator); MetaCyc 1.1.1.292-RXN; also called 1,5-anhydro-D-fructose reductase (1,5-anhydro-D-mannitol-forming); 1,5-anhydro-D-fructose reductase (ambiguous); AFR
rxn14031 | 7(1)-hydroxychlorophyllide-a:NAD+ oxidoreductase | NAD + 7-Hydroxychlorophyllide a <=> NADH + H+ + Chlorophyllide b | EC 1.1.1.294; KEGG R08914; also called 7-hydroxychlorophyllide-a:NAD+ oxidoreductase
rxn14224 | 7(1)-hydroxychlorophyllide-a:NADP+ oxidoreductase | NADP + 7-Hydroxychlorophyllide a <=> NADPH + H+ + Chlorophyllide b | EC 1.1.1.294; KEGG R08915; also called 7-hydroxychlorophyllide-a:NADP+ oxidoreductase
rxn15939 | 7(1)-hydroxychlorophyll-a:NAD+ oxidoreductase | NAD + 7(1)-Hydroxychlorophyll a <=> NADH + H+ + Chlorophyll b | EC 1.1.1.294; KEGG R09069; MetaCyc RXN-7678; also called 71-hydroxychlorophyllide-a:NAD(P)+ oxidoreductase; Chl b reductase; chlorophyll b reductase; chlorophyll(ide) b reductase
rxn15940 | 7(1)-hydroxychlorophyll-a:NADP+ oxidoreductase | NADP + 7(1)-Hydroxychlorophyll a <=> NADPH + H+ + Chlorophyll b | EC 1.1.1.294; KEGG R09070; MetaCyc RXN-7678; also called 71-hydroxychlorophyllide-a:NAD(P)+ oxidoreductase; Chl b reductase; chlorophyll b reductase; chlorophyll(ide) b reductase
rxn24369 | chlorophyll(ide) b reductase | 7(1)-Hydroxychlorophyll a + NAD-P-OR-NOP <=> H+ + Chlorophyll b + NADH-P-OR-NOP | EC 1.1.1.294; MetaCyc RXN-7678; also called 71-hydroxychlorophyllide-a:NAD(P)+ oxidoreductase; Chl b reductase; chlorophyll b reductase
rxn24370 | chlorophyll(ide) b reductase | 7(1)-Hydroxychlorophyll a + NAD-P-OR-NOP <=> H+ + Chlorophyll b + NADH-P-OR-NOP | EC 1.1.1.294; MetaCyc RXN-7678; also called 71-hydroxychlorophyllide-a:NAD(P)+ oxidoreductase; Chl b reductase; chlorophyll b reductase; obsolete duplicate of rxn24369
rxn37283 | chlorophyll(ide) b reductase | NADP + 7(1)-Hydroxychlorophyll a <=> NADPH + H+ + Chlorophyll b | EC 1.1.1.294; KEGG R09070; MetaCyc RXN-7678; also called 7(1)-hydroxychlorophyll-a:NADP+ oxidoreductase; 71-hydroxychlorophyllide-a:NAD(P)+ oxidoreductase; Chl b reductase; chlorophyll b reductase; obsolete duplicate of rxn15940
rxn37284 | chlorophyll(ide) b reductase | NAD + 7(1)-Hydroxychlorophyll a <=> NADH + H+ + Chlorophyll b | EC 1.1.1.294; KEGG R09069; MetaCyc RXN-7678; also called 7(1)-hydroxychlorophyll-a:NAD+ oxidoreductase; 71-hydroxychlorophyllide-a:NAD(P)+ oxidoreductase; Chl b reductase; chlorophyll b reductase; obsolete duplicate of rxn15939
rxn14153 | 3beta-hydroxy-9beta-pimara-7,15-diene-19,6beta-olide:NAD+ oxidoreductase | NAD + 3beta-Hydroxy-9beta-pimara-7,15-diene-19,6beta-olide <=> NADH + H+ + Momilactone A | EC 1.1.1.295; KEGG R08916; MetaCyc RXN-9290; Rhea 25363, 25364, 25365, 25366; also called 3beta-hydroxy-9beta-pimara-7,15-diene-19,6beta-olide:NAD(P)+ oxidoreductase; 3beta-hydroxy-9beta-pimara-7,15-diene-19,6beta-olide:NAD+oxidoreductase; OsMAS; momilactone A synthase
rxn14239 | 3beta-hydroxy-9beta-pimara-7,15-diene-19,6beta-olide:NADP+ oxidoreductase | NADP + 3beta-Hydroxy-9beta-pimara-7,15-diene-19,6beta-olide <=> NADPH + H+ + Momilactone A | EC 1.1.1.295; KEGG R08917; MetaCyc RXN-9290; Rhea 25367, 25368, 25369, 25370; also called 3beta-hydroxy-9beta-pimara-7,15-diene-19,6beta-olide:NAD(P)+ oxidoreductase; 3beta-hydroxy-9beta-pimara-7,15-diene-19,6beta-olide:NADP+oxidoreductase; OsMAS; momilactone A synthase
rxn25484 | momilactone A synthase | 3beta-Hydroxy-9beta-pimara-7,15-diene-19,6beta-olide + NAD-P-OR-NOP <=> H+ + Momilactone A + NADH-P-OR-NOP | EC 1.1.1.295; MetaCyc RXN-9290; also called 3beta-hydroxy-9beta-pimara-7,15-diene-19,6beta-olide:NAD(P)+ oxidoreductase; OsMAS; momilactone-A synthase
rxn04242 | menth-8-en-2-ol:NAD+ oxidoreductase | (1R,2R,4R)-Dihydrocarveol => 2 H+ + (1R,4R)-Dihydrocarvone | EC 1.1.1.296; dG'0 -11.3 +/- 0.6 kcal/mol (eQuilibrator); KEGG R06376; MetaCyc RXN-9424; also called (1R,2R,4R)-dihydrocarveol dehydrogenase; not balanced as written (CI:2)
rxn04243 | menth-8-en-2-ol:NAD+ oxidoreductase | (1R,2R,4S)-Iso-dihydrocarveol => 2 H+ + (1R,4S)-Iso-dihydrocarvone | EC 1.1.1.296; dG'0 -11.3 +/- 0.6 kcal/mol (eQuilibrator); KEGG R06377; MetaCyc RXN-9426; also called (1R,2R,4S)-iso-dihydrocarveol dehydrogenase; not balanced as written (CI:2)
rxn04244 | menth-8-en-2-ol:NAD+ oxidoreductase | (1R,2S,4R)-Neo-dihydrocarveol => 2 H+ + (1R,4R)-Dihydrocarvone | EC 1.1.1.296; dG'0 -11.3 +/- 0.6 kcal/mol (eQuilibrator); KEGG R06378; MetaCyc RXN-9392; also called (1R,2S,4R)-neo-dihydrocarveol dehydrogenase; not balanced as written (CI:2)
rxn04245 | menth-8-en-2-ol:NAD+ oxidoreductase | (1R,2S,4S)- Neoiso-dihydrocarveol => 2 H+ + (1R,4S)-Iso-dihydrocarvone | EC 1.1.1.296; dG'0 -11.3 +/- 0.6 kcal/mol (eQuilibrator); KEGG R06379; MetaCyc RXN-9425; also called (1R,2S,4S)- neoiso-dihydrocarveol dehydrogenase; not balanced as written (CI:2)
rxn04248 | menth-8-en-2-ol:NAD+ oxidoreductase | (1S,2S,4R)-Iso-dihydrocarveol => 2 H+ + (1S,4R)-Iso-dihydrocarvone | EC 1.1.1.296; dG'0 -11.3 +/- 0.6 kcal/mol (eQuilibrator); KEGG R06382; MetaCyc RXN-9433; also called (1S,2S,4R)-iso-dihydrocarveol dehydrogenase; not balanced as written (CI:2)
rxn04249 | menth-8-en-2-ol:NAD+ oxidoreductase | (1S,2S,4S)-Dihydrocarveol => 2 H+ + (1S,4S)-Dihydrocarvone | EC 1.1.1.296; dG'0 -11.3 +/- 0.6 kcal/mol (eQuilibrator); KEGG R06383; MetaCyc RXN-9429; also called (1S,2S,4S)-dihydrocarveol dehydrogenase; not balanced as written (CI:2)
rxn04250 | menth-8-en-2-ol:NAD+ oxidoreductase | (1S,2R,4R)-Neoiso-dihydrocarveol => 2 H+ + (1S,4R)-Iso-dihydrocarvone | EC 1.1.1.296; dG'0 -11.3 +/- 0.6 kcal/mol (eQuilibrator); KEGG R06384; MetaCyc RXN-9434; also called (1S,2R,4R)-neoiso-dihydrocarveol dehydrogenase; not balanced as written (CI:2)
rxn04251 | menth-8-en-2-ol:NAD+ oxidoreductase | (1S,2R,4S)-Neo-dihydrocarveol => 2 H+ + (1S,4S)-Dihydrocarvone | EC 1.1.1.296; dG'0 -11.3 +/- 0.6 kcal/mol (eQuilibrator); KEGG R06385; MetaCyc RXN-9430; also called (1S,2R,4S)-neo-dihydrocarveol dehydrogenase; not balanced as written (CI:2)
rxn14267 | menth-8-en-2-ol:NAD+ oxidoreductase | NAD + Menth-8-en-2-ol <=> NADH + H+ + Menth-8-en-2-one | EC 1.1.1.296; dG'0 2.2 +/- 0.4 kcal/mol (eQuilibrator); KEGG R08918; Rhea 32387, 32388, 32389, 32390
rxn25536 | carveol dehydrogenase (ambiguous) | NAD + Dihydrocarveols <=> NADH + H+ + Dihydrocarvones | EC 1.1.1.296; dG'0 2.2 +/- 0.4 kcal/mol (eQuilibrator); MetaCyc RXN-9389; also called dihydrocarveol dehydrogenase; menth-8-en-2-ol:NAD+ oxidoreductase
rxn39696 | menth-8-en-2-ol:NAD+ oxidoreductase | NAD + (1R,2S,4R)-Neo-dihydrocarveol <=> NADH + H+ + (1R,4R)-Dihydrocarvone | EC 1.1.1.296; dG'0 2.2 +/- 0.4 kcal/mol (eQuilibrator); KEGG R06378; MetaCyc RXN-9392; Rhea 32403, 32404, 32405, 32406
rxn04265 | (1S,2S,4R)-menth-8-ene-1,2-diol:NAD+ 2-oxidoreductase | Limonene-1,2-diol => 2 H+ + (1S,4R)-1-Hydroxy-2-oxolimonene | EC 1.1.1.297; dG'0 -11.3 +/- 0.6 kcal/mol (eQuilibrator); KEGG R06399; MetaCyc RXN-9949; also called NAD+-dependent limonene-1,2-diol dehydrogenase; limonene-1,2-diol dehydrogenase; limonene-1,2-diol:(acceptor) 2-oxidoreductase; menth-8-ene-1,2-diol:NAD+ oxidoreductase; not balanced as written (CI:2)
rxn14363 | menth-8-ene-1,2-diol:NAD+ oxidoreductase | NAD + Menth-8-ene-1,2-diol <=> NADH + H+ + 1-Hydroxymenth-8-en-2-one | EC 1.1.1.297; dG'0 2.2 +/- 0.4 kcal/mol (eQuilibrator); KEGG R08919; Rhea 32375, 32376, 32377, 32378
rxn15866 | menth-8-ene-1,2-diol:NAD+ oxidoreductase | NAD + (1R,2R,4S)-Limonene-1,2-diol <=> NADH + H+ + (1S,4R)-1-Hydroxy-2-oxolimonene | EC 1.1.1.297; dG'0 2.2 +/- 0.4 kcal/mol (eQuilibrator); KEGG R08919
rxn15867 | menth-8-ene-1,2-diol:NAD+ oxidoreductase | NAD + Limonene-1,2-diol <=> NADH + H+ + (1R,4S)-1-Hydroxy-2-oxolimonene | EC 1.1.1.297; dG'0 2.2 +/- 0.4 kcal/mol (eQuilibrator); KEGG R08919
rxn16225 | (1R,2R,4S)-menth-8-ene-1,2-diol:NAD+ 2-oxidoreductase | NAD + (1R,2R,4S)-Limonene-1,2-diol <=> NADH + H+ + (1R,4S)-1-Hydroxy-2-oxolimonene | EC 1.1.1.297; dG'0 2.2 +/- 0.4 kcal/mol (eQuilibrator); KEGG R09388; MetaCyc RXN-9948; Rhea 32379, 32380, 32381, 32382; also called NAD+-dependent limonene-1,2-diol dehydrogenase; limonene-1,2-diol dehydrogenase; menth-8-ene-1,2-diol:NAD+ oxidoreductase
rxn39709 | (1S,2S,4R)-menth-8-ene-1,2-diol:NAD+ 2-oxidoreductase | NAD + Limonene-1,2-diol <=> NADH + H+ + (1S,4R)-1-Hydroxy-2-oxolimonene | EC 1.1.1.297; dG'0 2.2 +/- 0.4 kcal/mol (eQuilibrator); KEGG R06399; MetaCyc RXN-9949; Rhea 32383, 32384, 32385, 32386
rxn00248 | (S)-malate:NAD+ oxidoreductase | NAD + L-Malate <=> NADH + Oxaloacetate + H+ | EC 1.1.1.299, 1.1.1.37; dG'0 5.6 +/- 1.1 kcal/mol (openTECR); KEGG R00342; MetaCyc MALATE-DEH-RXN, RXN-10813, RXN-13408; BiGG MDH, MDH1, MDHi2, MDHm, MDHp; Rhea 21432, 21433, 21434, 21435; also called L-malate dehydrogenase; L-malate-NAD+ oxidoreductase; Malate dehydrogenase; NAD-L-malate dehydrogenase
rxn00249 | (S)-malate:NADP+ oxidoreductase | NADP + L-Malate <=> NADPH + Oxaloacetate + H+ | EC 1.1.1.299, 1.1.1.82; dG'0 5.9 +/- 1.5 kcal/mol (dGPredictor); KEGG R00343; MetaCyc MALATE-DEHYDROGENASE-NADP+-RXN, RXN-10813; BiGG MDHy; Rhea 10824, 10825, 10826, 10827; also called NADP malate dehydrogenase; NADP-linked malate dehydrogenase; NADP-malate dehydrogenase; NADP-malic enzyme
rxn20068 | malic dehydrogenase | NAD + L-Malate <=> NADH + Oxaloacetate + H+ | EC 1.1.1.299, 1.1.1.37; dG'0 5.6 +/- 1.1 kcal/mol (openTECR); KEGG R00342; MetaCyc MALATE-DEH-RXN, RXN-10813, RXN-13408; BiGG MDH, MDH1, MDHi2, MDHm, MDHp; Rhea 21432, 21433, 21434, 21435; also called (S)-malate:NAD+ oxidoreductase; L-malate dehydrogenase; L-malate-NAD+ oxidoreductase; Malate dehydrogenase; obsolete duplicate of rxn00248, rxn23652, rxn27976, rxn34245
rxn20158 | malic dehydrogenase (nicotinamide adenine dinucleotide phosphate) | NADP + L-Malate <=> NADPH + Oxaloacetate + H+ | EC 1.1.1.299, 1.1.1.82; dG'0 5.9 +/- 1.5 kcal/mol (dGPredictor); KEGG R00343; MetaCyc MALATE-DEHYDROGENASE-NADP+-RXN, RXN-10813; BiGG MDHy; Rhea 10824, 10825, 10826, 10827; also called (S)-Malate:NADP+ oxidoreductase; (S)-malate:NADP+ oxidoreductase; NADP malate dehydrogenase; NADP-linked malate dehydrogenase; obsolete duplicate of rxn00249, rxn31213
rxn21133 | malate dehydrogenase [NAD(P)+] | L-Malate + NAD-P-OR-NOP <=> Oxaloacetate + H+ + NADH-P-OR-NOP | EC 1.1.1.299; MetaCyc RXN-10813; also called (S)-malate:NAD(P)+ oxidoreductase; MdH II, NAD(P)+-dependent malate dehyrogenase
rxn23652 | RXN-13408.d | NAD + L-Malate <=> NADH + Oxaloacetate + H+ | EC 1.1.1.299, 1.1.1.37; dG'0 5.6 +/- 1.1 kcal/mol (openTECR); KEGG R00342; MetaCyc MALATE-DEH-RXN, RXN-10813, RXN-13408; BiGG MDH, MDH1, MDHi2, MDHm, MDHp; Rhea 21432, 21433, 21434, 21435; also called (S)-malate:NAD+ oxidoreductase; L-malate dehydrogenase; L-malate-NAD+ oxidoreductase; Malate dehydrogenase; obsolete duplicate of rxn00248, rxn20068, rxn27976, rxn34245
rxn27976 | MAL-DEH-GLYOX-RXN.x | NAD + L-Malate <=> NADH + Oxaloacetate + H+ | EC 1.1.1.299, 1.1.1.37; dG'0 5.6 +/- 1.1 kcal/mol (openTECR); KEGG R00342; MetaCyc MALATE-DEH-RXN, RXN-10813, RXN-13408; BiGG MDH, MDH1, MDHi2, MDHm, MDHp; Rhea 21432, 21433, 21434, 21435; also called (S)-malate:NAD+ oxidoreductase; L-malate dehydrogenase; L-malate-NAD+ oxidoreductase; Malate dehydrogenase; obsolete duplicate of rxn00248, rxn20068, rxn23652, rxn34245
rxn31213 | malate dehydrogenase [NADP], chloroplast, putative | NADP + L-Malate <=> NADPH + Oxaloacetate + H+ | EC 1.1.1.299, 1.1.1.82; dG'0 5.9 +/- 1.5 kcal/mol (dGPredictor); KEGG R00343; MetaCyc MALATE-DEHYDROGENASE-NADP+-RXN, RXN-10813; BiGG MDHy; Rhea 10824, 10825, 10826, 10827; also called (S)-Malate:NADP+ oxidoreductase; (S)-malate:NADP+ oxidoreductase; NADP malate dehydrogenase; NADP-linked malate dehydrogenase; obsolete duplicate of rxn00249, rxn20158
rxn34245 | malate dehydrogenase (NAD) | NAD + L-Malate <=> NADH + Oxaloacetate + H+ | EC 1.1.1.299, 1.1.1.37; dG'0 5.6 +/- 1.1 kcal/mol (openTECR); KEGG R00342; MetaCyc MALATE-DEH-RXN, RXN-10813, RXN-13408; BiGG MDH, MDH1, MDHi2, MDHm, MDHp; Rhea 21432, 21433, 21434, 21435; also called (S)-malate:NAD+ oxidoreductase; L-malate dehydrogenase; L-malate-NAD+ oxidoreductase; Malate dehydrogenase; obsolete duplicate of rxn00248, rxn20068, rxn23652, rxn27976
rxn16386 | D-arabitol-phosphate:NAD+ oxidoreductase | NAD + D-Arabinitol 1-phosphate <=> NADH + H+ + D-Xylulose5-phosphate | EC 1.1.1.301; dG'0 6.1 +/- 0.5 kcal/mol (eQuilibrator); KEGG R09544; MetaCyc RXN-11106; Rhea 26002, 26003, 26004, 26005; also called APDH; D-arabitol 1-phosphate dehydrogenase; D-arabitol 5-phosphate dehydrogenase; D-arabitol-phosphate dehydrogenase
rxn10504 | 2,5-diamino-6-(5-phospho-D-ribitylamino)pyrimidin-4(3H)-one:NAD+ 1'-oxidoreductase | NADH + H+ + 2,5-Diamino-6-(5'-phosphoribosylamino)-4-pyrimidineone <=> NAD + 2,5-diamino-6-ribitylamino-4(3H)-pyrimidinone 5'-phosphate | EC 1.1.1.302; dG'0 -8.0 +/- 0.4 kcal/mol (eQuilibrator); KEGG R09375; MetaCyc RXN-10057; BiGG DROPPRx; Rhea 27274, 27275, 27276, 27277; also called 2,5-diamino-6-(5-phospho-D-ribosylamino)pyrimidin-4(3H)-one:NAD(P)+ oxidoreductase; 2,5-diamino-6-(ribosylamino)-4(3H)-pyrimidinone 5'-phosphate reductase; 2,5-diamino-6-ribosylamino-4(3H)-pyrimidinone 5'-phosphate reductase; MJ0671 (gene name)
rxn10505 | 2,5-diamino-6-(5-phospho-D-ribitylamino)pyrimidin-4(3H)-one:NADP+ 1'-oxidoreductase | NADPH + H+ + 2,5-Diamino-6-(5'-phosphoribosylamino)-4-pyrimidineone <=> NADP + 2,5-diamino-6-ribitylamino-4(3H)-pyrimidinone 5'-phosphate | EC 1.1.1.302; dG'0 -8.0 +/- 0.4 kcal/mol (eQuilibrator); KEGG R09376; MetaCyc RXN-10057, RXN-14171; BiGG DROPPRy; Rhea 27278, 27279, 27280, 27281; also called 2,5-diamino-6-(5-phospho-D-ribosylamino)pyrimidin-4(3H)-one:NAD(P)+ oxidoreductase; 2,5-diamino-6-(ribosylamino)-4(3H)-pyrimidinone 5'-phosphate reductase; 2,5-diamino-6-ribosylamino-4(3H)-pyrimidinone 5'-phosphate reductase; 2,5-diamino-6-ribosylamino-4(3H)-pyrimidinone 5'-phosphate reductase (nadph)
rxn20829 | 2,5-diamino-6-(ribosylamino)-4(3H)-pyrimidinone 5'-phosphate reductase | 2,5-diamino-6-ribitylamino-4(3H)-pyrimidinone 5'-phosphate + NAD-P-OR-NOP <=> H+ + 2,5-Diamino-6-(5'-phosphoribosylamino)-4-pyrimidineone + NADH-P-OR-NOP | EC 1.1.1.302; MetaCyc RXN-10057; also called 2,5-diamino-6-(5-phospho-D-ribosylamino)pyrimidin-4(3H)-one:NAD(P)+ oxidoreductase; 2,5-diamino-6-ribosylamino-4(3H)-pyrimidinone 5'-phosphate reductase; MJ0671 (gene name); MjaRED
rxn15373 | (R)-Acetoin:NAD+ oxidoreductase | NAD + (R)-Acetoin <=> NADH + H+ + DTYL | EC 1.1.1.303; dG'0 7.1 +/- 0.5 kcal/mol (eQuilibrator); KEGG R02855; MetaCyc RXN-11036; Rhea 22900, 22901, 22902, 22903; also called (R)-acetoin dehydrogenase; diacetyl reductase [(R)-acetoin forming]
rxn07473 | R07658 | NAD + UDPglucuronate <=> NADH + CO2 + UDP-L-Ara4O | EC 1.1.1.305; KEGG R07658; MetaCyc RXN0-1861; BiGG UDPGDC, UGLCURD; Rhea 24702, 24703, 24704, 24705; also called ArnADH; UDP-GlcUA decarboxylase; UDP-glucuronate C-4'' decarboxylase; UDP-glucuronate:NAD+ oxidoreductase (decarboxylating)
rxn15991 | S-(hydroxymethyl)mycothiol:NAD+ oxidoreductase | NAD + S-(Hydroxymethyl)mycothiol <=> NADH + H+ + S-Formylmycothiol | EC 1.1.1.306; dG'0 2.8 +/- 0.7 kcal/mol (eQuilibrator); KEGG R09129; MetaCyc 1.2.1.66-RXN; Rhea 28502, 28503, 28504, 28505; also called NAD/factor-dependent formaldehyde dehydrogenase; S-(hydroxymethyl)mycothiol dehydrogenase; mycothiol-dependent formaldehyde dehydrogenase
rxn44708 | unnamed reaction | NAD + S-(hydroxymethyl)bacillithiol <=> NADH + 2 H+ + S-formylbacillithiol | EC 1.1.1.306; MetaCyc RXN-18814
rxn16319 | xylitol:NAD+ oxidoreductase | NAD + Xylitol <=> NADH + H+ + Xylose | EC 1.1.1.307; dG'0 2.8 +/- 1.6 kcal/mol (dGPredictor); KEGG R09477; Rhea 27441, 27442, 27443, 27444
rxn16320 | xylitol:NAD+ oxidoreductase | NAD + Xylitol <=> NADH + H+ + alpha-D-Xylose | EC 1.1.1.307; dG'0 2.5 +/- 0.7 kcal/mol (eQuilibrator); KEGG R09477; MetaCyc RXN-11315; also called D-xylose reductase; NAD(P)H-dependent xylose reductase; XylR; XyrA
rxn16321 | xylitol:NAD+ oxidoreductase | NAD + Xylitol <=> NADH + H+ + beta-D-Xylose | EC 1.1.1.307; dG'0 2.5 +/- 0.7 kcal/mol (eQuilibrator); KEGG R09477; MetaCyc RXN-11315; also called D-xylose reductase; NAD(P)H-dependent xylose reductase; XylR; XyrA
rxn21627 | XyrA | Xylitol + NAD-P-OR-NOP <=> H+ + D-Xylose + NADH-P-OR-NOP | EC 1.1.1.307; MetaCyc RXN-11315; also called D-xylose reductase; NAD(P)H-dependent xylose reductase; XylR; dsXR
rxn25136 | NADPH-dependent D-xylose reductase | NADP + Xylitol <=> NADPH + H+ + D-Xylose | EC 1.1.1.307; MetaCyc RXN-8773
rxn16387 | (R)-2,3-dihydroxypropane-1-sulfonate:NAD+ 3-oxidoreductase | H2O + 2 NAD + (R)-2,3-Dihydroxypropane-1-sulfonate <=> 2 NADH + 3 H+ + (2R)-3-Sulfolactate | EC 1.1.1.308; dG'0 -2.0 +/- 0.6 kcal/mol (eQuilibrator); KEGG R09545; MetaCyc RXN-11727; Rhea 28074, 28075, 28076, 28077; also called 2,3-dihydroxypropane-1-sulfonate 3-dehydrogenase (sulfolactate forming); DHPS 3-dehydrogenase (sulfolactate forming); dihydroxypropanesulfonate 3-dehydrogenase; hpsN (gene name)
rxn16322 | 2-hydroxyethylphosphonate:NAD+ oxidoreductase | NAD + 2-Hydroxyethylphosphonate <=> NADH + H+ + Phosphonoacetaldehyde | EC 1.1.1.309; dG'0 7.3 +/- 0.5 kcal/mol (eQuilibrator); KEGG R09478; MetaCyc RXN-9009; Rhea 28078, 28079, 28080, 28081; also called PhpC; phosphonoacetaldehyde reductase (NADH)
rxn39498 | (S)-1-phenylethanol:NAD+ oxidoreductase | NAD + (S)-1-Phenylethanol <=> NADH + H+ + Acetophenone | EC 1.1.1.311; dG'0 6.4 +/- 0.3 kcal/mol (eQuilibrator); KEGG R05352; MetaCyc RXN-1302; Rhea 28198, 28199, 28200, 28201
rxn02981 | 2-hydroxy-2-hydropyrone-4,6-dicarboxylate:NAD+ 6-oxidoreductase | NAD + 2-Hydroxy-2-hydropyrone-4,6-dicarboxylate <=> NADH + H+ + 2-Pyrone-4,6-dicarboxylate | EC 1.1.1.312, 1.2.1.45; KEGG R04278
rxn02982 | 4-carboxy-2-hydroxymuconate semialdehyde hemiacetal:NADP+ 2-oxidoreductase | NADP + 2-Hydroxy-2-hydropyrone-4,6-dicarboxylate <=> NADPH + H+ + 2-Pyrone-4,6-dicarboxylate | EC 1.1.1.312, 1.2.1.45; KEGG R04279; MetaCyc 1.2.1.45-RXN; Rhea 29587, 29588, 29589, 29590; also called 2-Hydroxy-2-hydropyrone-4,6-dicarboxylate:NADP+ 6-oxidoreductase; 2-hydroxy-4-carboxymuconate 6-semialdehyde dehydrogenase; 2-hydroxy-4-carboxymuconate semialdehyde hemiacetal dehydrogenase; 4-carboxy-2-hydroxy-cis,cis-muconate-6-semialdehyde:NADP+ oxidoreductase
rxn03055 | 5-carboxymethyl-2-hydroxymuconic-semialdehyde:NAD+ oxidoreductase | H2O + NAD + 5-Carboxymethyl-2-hydroxymuconic semialdehyde => NADH + 2 H+ + 5-Carboxymethyl-2-hydroxymuconate | EC 1.1.1.312, 1.2.1.45, 1.2.1.60; dG'0 -9.3 +/- 0.4 kcal/mol (eQuilibrator); KEGG R04418; MetaCyc CHMS-DEHYDROGENASE-RXN; BiGG 5CM2HMSDH, CMCMSAD, R04418; Rhea 15681, 15682, 15683, 15684; also called 5-carboxymethyl-2-hydroxymuconic-semialdehyde dehydrogenase; carboxymethylhydroxymuconic semialdehyde dehydrogenase